Lactoperoxidase (gene LPO, UniProt P22079, HMDBP00279, locus 17q23.1); also called LPO, SPO, Salivary peroxidase

Organism: Homo sapiens
EC: 1.11.1.7
Location: Secreted; extracellular space
General function: Involved in peroxidase activity
Specific function: May contribute to airway host defense against infection.
Domains: An_peroxidase (PF03098)

Reactions
phenolic donor + Hydrogen peroxide = phenoxyl radical of the donor + Water (experimental data)

Associated metabolites
Calcium; Heme; Fe2+; L-Phenylalanine; Formaldehyde; Methanol; Water; Hydrogen peroxide; 4-Coumaryl alcohol; 2-Phenylacetamide; Hypothiocyanite

Pathways
Salivary secretion (map04970)

Gene Ontology
Biological process: response to oxidative stress; hydrogen peroxide catabolic process
Cellular component: extracellular space
Function: ion binding; cation binding; metal ion binding; binding; transition metal ion binding; iron ion binding; antioxidant activity; heme binding; peroxidase activity
Molecular function: metal ion binding; heme binding; peroxidase activity
Process: metabolic process; oxidation reduction; response to stimulus; response to stress; response to oxidative stress

References
PMID 15489334, PMID 18780401, PMID 8964511, PMID 2222811, PMID 12626341, PMID 16740002